Otospondylomegaepiphyseal dysplasia
Organism: Homo sapiens
Source: DisGeNet, disease

Members (2):
- COL11A2, COL2A1